CC-8490
Homo sapiens, Comparative Toxicogenomics Database, MeSH C495817

CC-8490 results in increased expression of mRNA:
- ACAP2, ATF3, BCL6, CEBPB, CTBS, CXCL8, DAG1, DDIT3, DDX42, DUSP5, EIF5, GADD45A, GFPT1, IER3, IL6, KYNU, LARP6, NFKB1, PGGT1B, PLEKHM2, RCAN1, RND3, SLC3A2, SOD2, SPHK1, TOP1, WTAP (PMID 15604281)

CC-8490 results in decreased expression of mRNA:
- ACTR1B, CDK1, MCM7, PCLAF, STC2 (PMID 15604281)

Effects on cell and tissue processes:
- CC-8490 results in increased apoptotic process, in Neuroglia, Cell Line, Tumor (PMID 15604281)
- Salicylates promotes the reaction [CC-8490 results in increased apoptotic process], in Neuroglia, Cell Line, Tumor (PMID 15604281)
- CC-8490 results in increased calcium-mediated signaling, in Neuroglia, Cell Line, Tumor (PMID 15604281)
